Reaction: N-Succinyl-L-glutamine <-> N-Succinyl-D-glutamine (SABIO-RK)
MetaNetX Reaction: MNXR134014

Geobacillus kaustophilus: Acting on amino acids and derivatives (EC 5.1.1), menC (Q5L1G9). Source: Evolution of enzymatic activities in the enolase superfamily: N-succinylamino acid racemase and a new pathway for the irreversible conversion of D- to L-amino acids (PMID 16584181).
  - N-Succinyl-L-glutamine => N-Succinyl-D-glutamine; recombinant; pH 7.9, 25 °C; concentration(N-Succinyl-L-glutamine) 0.05 M, kcat 9 ± 0.1 s^-1